bZIP transcription factor complex, BATF2-CEBPG
Organism: Homo sapiens
Complex Portal accession: CPX-7066
Also called: CEBPG-BATF2 transcription factor complex
Assembly: Heterodimer

Transcription factor complex which binds to a specific DNA consensus sequence to regulate transcription. The DNA recognition sequence depends on the composition of the bZIP dimer with the complex either binding to the preferred region of one of the partners or to a novel bZIP cognate site.

Properties: Dimerization is mediated by the basic leucine-zipper (bZIP) 60-80 amino acid domain, consisting of a highly conserved DNA binding basic region and a more diversified leucine zipper dimerization region. The latter domain adopts an alpha helical structure where leucine, or leucine-like, side chains line up on the same side of the helix and interact with the alpha helix of the leucine zipper of the other family member to enable dimer formation. DNA binding specificity appears to be linked to low-affinity binding sites which guide transcription factors to their cognate target sites.

Gene Ontology: regulation of transcription by RNA polymerase II (GO:0006357); nucleus (GO:0005634); RNA polymerase II transcription regulatory region sequence-specific DNA binding (GO:0000977); DNA-binding transcription factor activity, RNA polymerase II-specific (GO:0000981); RNA polymerase II transcription regulator complex (GO:0090575)

Components:
1. CEBPG (CCAAT/enhancer-binding protein gamma, UniProt P53567), 1 copy
2. BATF2 (Basic leucine zipper transcriptional factor ATF-like 2, UniProt Q8N1L9), 1 copy

Evidence: physical interaction evidence used in manual assertion (ECO:0000353); intact:EBI-26586271
References: PMID 28186491, PMID 23661758